# BMS-554417
Type: chemical
Organism: Homo sapiens
Identifier: CID:54754526

Targets:
BMS-554417 (chemical) down-regulates IGF1R by chemical inhibition. Other
BMS-554417 (chemical) down-regulates INSR by chemical inhibition. Other